AIMP2 (Homo sapiens): relations recorded in Comparative Toxicogenomics Database
Pathway Commons computed the links between genes from records about chemicals. Many just mean that two genes share a chemical or a treatment in the cited papers.

AIMP2 has its expression controlled by FGF2 [PMID 37664457]; NAT10 [PMID 35877022].
AIMP2 has its state changed by OGA.
AIMP2 is affected by 17beta-estradiol [PMID 31614463]; 4,4'-sulfonyldiphenol [PMID 34186270]; Bisphenol B [PMID 34186270]; Delta(9)-tetrahydrocannabinol [PMID 18454173]; FR900359 [PMID 37730182]; Salinomycin [PMID 19682730]; T-2 toxin [PMID 34581912]; aflatoxin B1 [PMID 27153756]; all-trans-retinoic acid [PMID 23724009, 33167477]; atrazine [PMID 22378314]; bisphenol A [PMID 30903817, 31601247]; bisphenol F [PMID 34186270]; cobalt dichloride [PMID 19320972, 19376846]; copper(II) sulfate [PMID 19549813]; cyclosporin A [PMID 20106945, 25562108]; cylindrospermopsin [PMID 24921660]; dicrotophos [PMID 28302478]; doxorubicin [PMID 29803840]; enzyme inhibitor [PMID 23301498]; fulvestrant [PMID 31601247]; ivermectin [PMID 32959892]; perfluorononanoic acid [PMID 32588087]; perfluorooctane-1-sulfonic acid [PMID 36864359]; sodium arsenite [PMID 30528433]; temozolomide [PMID 31758290].
AIMP2 is affected by valproic acid [PMID 19101580, 25979313].